Ligand: N-methylhistamine
Type: synthetic organic

Targets:
H3 receptor [Hrh3] (agonist, full agonist; pKi 8.8; rat; PMID 10869375)
H3 receptor [HRH3] (agonist, full agonist; pKi 8.6-9.3; human; PMID 10869375, 11284713, 11179434)
H4 receptor [Hrh4] (agonist, full agonist; pKi 6.5; mouse; PMID 11561071)
H4 receptor [Hrh4] (agonist, full agonist; pKi 6.3; rat; PMID 11561071)
H4 receptor [HRH4] (agonist, full agonist; pKi 7.3-7.6; human; PMID 11179434, 11561071, 16432504)